# endothiapepsin
KEGG ortholog K20737
Symbol: EAPA
EC: 3.4.23.22

Functional classification
  KEGG Orthology (KO) > Brite Hierarchies > Protein families: metabolism > Peptidases and inhibitors
  Enzymes > 3. Hydrolases > 3.4  Acting on peptide bonds (peptidases) > 3.4.23  Aspartic endopeptidases > 3.4.23.22  endothiapepsin
  Peptidases and inhibitors > Aspartic peptidases > Family A1: pepsin family

References
  Razanamparany V et al. Cloning and mutation of the gene encoding endothiapepsin from Cryphonectria parasitica. Curr Genet 21:455-61 (1992) PMID:1617734
  Barkholt V. Amino acid sequence of endothiapepsin. Complete primary structure of the aspartic protease from Endothia parasitica. Eur J Biochem 167:327-38 (1987) PMID:3305016
